A KEGG ortholog group

[Pathways]
- MicroRNAs in cancer (map05206)

[Functional classification]
- KEGG Orthology (KO) > Brite Hierarchies > Protein families: signaling and cellular processes > Exosome
- KEGG Orthology (KO) > Brite Hierarchies > RNA family > Non-coding RNAs
- Exosome > Exosomal RNA > Exosomal RNA of lung cancer cells
- Exosome > Exosomal RNA > Exosomal RNA of other cancer cells
- Non-coding RNAs > Other eukaryotic RNA > Micro RNA

Name of this ortholog: microRNA 15
KEGG ortholog K16986
Symbol: MIR15

[Genes in model organisms]
- Homo sapiens (human): MIR15A, MIR15B
- Mus musculus (house mouse): Mir15a, Mir15b
- Rattus norvegicus (rat): Mir15b
- Danio rerio (zebrafish): mir15a-1, dre-mir-15b, mir15a-2

[References]
- Finnerty JR et al. The miR-15/107 group of microRNA genes: evolutionary biology, cellular functions, and roles in human diseases. J Mol Biol 402:491-509 (2010) PMID:20678503
